EC 3.1.1.3: triacylglycerol lipase (BRENDA) (part 9 of 23)
Reaction: triacylglycerol + H2O = diacylglycerol + a carboxylate

Protein in Rhizomucor miehei: studied in [Derewenda 1992, Sharma 2001, Oh 2001, Turner 1995, Poulsen 2005, Bezbradica 2007, Zoumpanioti 2008, Utsugi 2009, Acosta 2011, Vasel 1993, Bispo 2014, Attya 2012, Manan 2018, Babaki 2015, Calero 2014]; commercial product [Maruyama 2003]; A0A2D3HJ61 [Li 2018]; P19515 [Crooks 1995]
Reaction and mechanism in Rhizomucor miehei: triacylglycerol + H2O = diacylglycerol + a carboxylate (Phe94 is involved in substrate binding and is responsible for accommodating the acyl chain length of the substrate) [Oh 2001]; triacylglycerol + H2O = diacylglycerol + a carboxylate (the catalytic triad consists of Ser, His, and Asp residues, as for serine proteases, enzyme contains the alpha-helical lid structure) [Maruyama 2003]; triacylglycerol + H2O = diacylglycerol + a carboxylate (activity required deprotonation of the catalytic His residue) [Poulsen 2005]; triacylglycerol + H2O = diacylglycerol + a carboxylate (ping pong bi bi kinetic mechanism) [Bezbradica 2007]
Natural substrates and products in Rhizomucor miehei: triacylglycerol + H2O -> diacylglycerol + a carboxylate [Bispo 2014, Attya 2012]
Substrates and products in Rhizomucor miehei: immobilized enzyme performs the transesterification reaction that replaces pamitic acid in palm oil with stearic acid [Sharma 2001]; tributyrin + H2O -> dibutyrin + butyrate [Sharma 2001, Maruyama 2003, Zoumpanioti 2008]; 1,2-O-dilauryl-rac-glycero-3-glutaric acid resorufin ester + H2O -> ? [Oh 2001]; 4-nitrophenyl butyrate + H2O -> 4-nitrophenol + butyrate (low activity) [Oh 2001]; 4-nitrophenyl decanoate + H2O -> 4-nitrophenol + decanoate [Oh 2001]; 4-nitrophenyl hexanoate + H2O -> 4-nitrophenol + hexanoate (low activity) [Oh 2001]; 4-nitrophenyl octanoate + H2O -> 4-nitrophenol + octanoate (low activity) [Oh 2001]; 4-nitrophenyl tetradecanoate + H2O -> 4-nitrophenol + tetradecanoate (best 4-nitrophenyl ester substrate for wild-type enzyme and mutant F94R) [Oh 2001]; substrate chain length specificity of wild-type and mutant enzymes [Oh 2001]; tributyrin + H2O -> dibutyrin + butyrate (best triacylglyceride substrate for the wild-type enzyme) [Oh 2001]; tridecanin + H2O -> didecanin + decanoate [Oh 2001]; trihexanin + H2O -> dihexanin + hexanoate [Oh 2001]; trioctanin + H2O -> dioctanin + octanoate [Oh 2001]; enzyme does not possess protease activity and does not hydrolyze peptide bonds, no activity with N-benzoyl-L-tyrosine 4-nitroanilide [Maruyama 2003]; (4S)-4-tert-butyl-2-phenyl-1,3-oxazol-5(4H)-one + butanol -> butyl (2S)-2-(benzoylamino)3,3-dimethylbutanoate [Turner 1995]; triolein + H2O -> diolein + oleate [Poulsen 2005]; synthesis of pentyl butanoate using two-step addition of acid substrate with immobilized lipase, overview, substrate polarity has an effect on the lipase-catalyzed synthesis of aroma esters in solvent-free systems, solvent-free synthesis enzyme inactivation by acid substrate [Bezbradica 2007]; lauric acid + 1-propanol -> propyl laurate + H2O [Zoumpanioti 2008]; high linoleic sunflower oil + H2O -> ? [Utsugi 2009]; high oleic sunflower oil + H2O -> ? [Utsugi 2009]; glycerol + (R)-mandelic acid methyl ester + H2O -> ? (about 300fold lower activity compared to phenylpropionic acid ethyl ester) [Acosta 2011]; glycerol + (S)-mandelic acid methyl ester + H2O -> ? (about 300fold lower activity compared to phenylpropionic acid ethyl ester) [Acosta 2011]; glycerol + phenylacetic acid methyl ester + H2O -> ? (about 5fold lower activity compared to phenylpropionic acid ethyl ester) [Acosta 2011]; glycerol + phenylmalonic acid dimethyl ester + H2O -> glyceryl monomethylphenylmalonate + ethanol (about 5fold lower activity compared to phenylpropionic acid ethyl ester) [Acosta 2011]
Substrates and products in Rhizomucor miehei: glycerol + phenylpropionic acid ethyl ester + H2O -> glyceryl phenylpropionic ester + ethanol (the immobilized lipase exhibits the highest activity towards phenylpropionic acid ethyl ester. 90% of glycerol is the optimum amount to perform the transesterification reaction; product: the maximum product yield is achieved after 4 h (78%)) [Acosta 2011]; olive oil + H2O -> ? [Attya 2012]; trioleoylglycerol + succinic acid -> 1,2-dioleoyl-3-succinoylglycerol + 2-oleoyl-1,3-succinoylglycerol [Attya 2012]; tripalmitoylglycerol + succinic acid -> 1,2-dipalmitoyl-3-succinoylglycerol + 2-palmitoyl-1,3-disuccinoylglycerol [Attya 2012]; 4-nitrophenyl octanoate + H2O -> 4-nitrophenol + octanoate [Li 2018]; 4-nitrophenyl butanoate + H2O -> 4-nitrophenol + butanoate [Crooks 1995]; octanol + decanoate -> octyl decanoate + H2O [Crooks 1995]; eugenol + benzoic acid -> eugenyl benzoate [Manan 2018]
Activators (+) in Rhizomucor miehei: Triton X-100 (enhances the enzyme production in vivo by 50fold compared to olive oil alone in the medium) [Sharma 2001]
Inhibitors (-) in Rhizomucor miehei: Diethyl p-nitrophenyl phosphate [Derewenda 1992]; eugenol (substrate inhibition) [Manan 2018]
Ki in Rhizomucor miehei: 438.6 mM for eugenol (chitosan-chitin nanowhiskers supported lipase, pH not specified in the publication, 50°C) [Manan 2018]
KM in Rhizomucor miehei: 1.17 mM for 4-nitrophenyl octanoate (wild-type, pH 8.0, 45°C) [Li 2018]; 1.53 mM for 4-nitrophenyl octanoate (mutant T18K/T22I/S56C/N63C/V189C/E230I/D238C, pH 8.0, 60°C) [Li 2018]; 2.01 mM for 4-nitrophenyl octanoate (mutant T18K/T22I/E230I, pH 8.0, 55°C) [Li 2018]; 34.04 mM for benzoic acid (chitosan-chitin nanowhiskers supported lipase, pH not specified in the publication, 50°C) [Manan 2018]; 138.28 mM for eugenol (chitosan-chitin nanowhiskers supported lipase, pH not specified in the publication, 50°C) [Manan 2018]
kcat in Rhizomucor miehei: 24.05 s-1 for 4-nitrophenyl octanoate (wild-type, pH 8.0, 45°C) [Li 2018]; 42.34 s-1 for 4-nitrophenyl octanoate (mutant T18K/T22I/E230I, pH 8.0, 55°C) [Li 2018]; 43.71 s-1 for 4-nitrophenyl octanoate (mutant T18K/T22I/S56C/N63C/V189C/E230I/D238C, pH 8.0, 60°C) [Li 2018]; 0.67 s-1 for eugenol (chitosan-chitin nanowhiskers supported lipase, pH not specified in the publication, 50°C) [Manan 2018]
kcat/KM in Rhizomucor miehei: 20.6 mM-1 s-1 for 4-nitrophenyl octanoate (wild-type, pH 8.0, 45°C) [Li 2018]; 21.1 mM-1 s-1 for 4-nitrophenyl octanoate (mutant T18K/T22I/E230I, pH 8.0, 55°C) [Li 2018]; 28.6 mM-1 s-1 for 4-nitrophenyl octanoate (mutant T18K/T22I/S56C/N63C/V189C/E230I/D238C, pH 8.0, 60°C) [Li 2018]
Specific activity in Rhizomucor miehei: 0.141 µmol/min/mg (commercial preparation) [Bezbradica 2007]
Source tissue in Rhizomucor miehei: commercial preparation (immobilized lipase) [Bezbradica 2007]; commercial preparation [Crooks 1995, Manan 2018, Babaki 2015, Calero 2014]
Variants in Rhizomucor miehei: F94E (site-directed mutagenesis, altered substrate chain length specificity) [Oh 2001]; F94Q (site-directed mutagenesis, altered substrate chain length specificity) [Oh 2001]; F94R (site-directed mutagenesis, altered substrate chain length specificity) [Oh 2001]; T18K/T22I/E230I (thermostable mutant, melting temperature is 10 degrees higher than wild-type) [Li 2018]; T18K/T22I/S56C/N63C/V189C/E230I/D238C (thermostable mutant, residues S56C/N63C and V189C/D238C may form additional disulfide bonds. Melting temperature is 14.3 degrees higher than wild-type and half-life at 70°C is 12.5fold increased) [Li 2018]
pH optimum in Rhizomucor miehei: 7 (assay at) [Maruyama 2003]; 8 (influence of pH on catalytic mechanism, overview) [Poulsen 2005]; 7.7 (assay at) [Bezbradica 2007]; 7 (optimal pH for transesterification) [Acosta 2011]; 8 (wild-type) [Li 2018]; 8.5 (mutant T18K/T22I/S56C/N63C/V189C/E230I/D238C) [Li 2018]
pH range in Rhizomucor miehei: 4-10.5 (pH profile, the enzyme is active under acidic conditions and shows 22.4% of maximal activity at pH 4.0) [Poulsen 2005]
Temperature optimum in Rhizomucor miehei: 25 °C (assay at) [Maruyama 2003]; 37 °C (assay at) [Bezbradica 2007]; 60 °C [Utsugi 2009]; 37 °C (optimal temperature for transesterification) [Acosta 2011]; 45 °C (wild-type) [Li 2018]; 55 °C (mutant T18K/T22I/E230I) [Li 2018]; 60 °C (mutant T18K/T22I/S56C/N63C/V189C/E230I/D238C) [Li 2018]; 40 °C [Crooks 1995]
pH stability in Rhizomucor miehei: poor stability at alkaline pH [Crooks 1995]
Thermal stability in Rhizomucor miehei: 58.7 °C (melting temperature, wild-type) [Li 2018]; 65 °C (120 min, 13% residual activity for wild-type, 95% for mutant T18K/T22I/E230I) [Li 2018]; 68.1 °C (melting temperature, mutant T18K/T22I/E230I) [Li 2018]; 70 °C (wild-type, half-life 2.2 min, mutant T18K/T22I/S56C/N63C/V189C/E230I/D238C, half-life 27.5 min) [Li 2018]; 73 °C (melting temperature, mutant T18K/T22I/S56C/N63C/V189C/E230I/D238C) [Li 2018]
Stability in Rhizomucor miehei: when the lipase is immobilized in hydroxy(propylmethyl) cellulose gels it retains its activity from 20-65°C independently of the microemulsion used, in the case of agar microemulsion-based organogels the enzyme loses its activity above 50°C, either partly (20% loss in respect to the maximum activity observed for lecithin-agar gels) or completely (100% loss for AOT-agar gels) [Zoumpanioti 2008]
Crystal structure in Rhizomucor miehei: crystallization at a concentration of 26.0 mg/ml and 2.0 M sodium phosphate at pH 4.9 by the batch technique or with 10.0 mg/ml protein and 2.8 M phosphate at pH 7.8 using the hanging drop technique. Both crystallization conditions give isomorphous crystals during 2-4 weeks and room temperature [Vasel 1993]
Cloning in Rhizomucor miehei: subcloning of plasmids encoding mutant enzymes in Escherichia coli XLIB, expression of mutants in Pichia pastoris GS115 [Oh 2001]; expression in Escherichia coli [Li 2018]
Purification in Rhizomucor miehei: preparative level, recombinant mutants expressed in Pichia pastoris [Oh 2001]
Application in Rhizomucor miehei: synthesis (immobilized enzyme is used for the transesterification reaction that replaces pamitic acid in palm oil with stearic acid) [Sharma 2001]; synthesis (production of (S)-ester amide, which is useful as a lipophilic, hindered component of peptides. The amino acids are also useful building blocks for a number of chiral auxiliaries and ligands) [Turner 1995]; synthesis (the lipase from Rhizomucor miehei may be used as a means to prepare fatty acid concentrates rich in docosahexaenoic acid) [Bispo 2014]; synthesis (solubilization in sodium bis-(2-ethylhexyl)sulfosuccinate-stabilized water-in-oil microemulsions in n-heptane and analysis of hydrolysis and condensation activity. Esterification activity shows only a slight dependence on temperature over the studied range and an apparent activation energy of 20 kJ/mol for octyl decanoate synthesis. The enzyme shows good stability over a 30-day period in R = 7.5 and R = 10 microemulsions, pH 6.1) [Crooks 1995]; synthesis (synthesis of eugenyl benzoate by esterification of eugenol and benzoic acid catalyzed by the chitosan-chitin nanowhiskers supported lipase. Under optimum conditions, a maximum conversion yield of 66% at 50°C in 5 h using 3 mg/ml of lipase, and a substrate molar ratio (eugenol: benzoic acid) of 3:1 is obtained. The lipase is reusable up to 8 esterification cycles and shows higher thermal stability than free enzyme) [Manan 2018]; synthesis (synthesis of biodiesel from canola oil. Adding tert-butanol to the reaction medium increases the conversion of oil to fatty acid methyl ester for the enzyme immobilized on epoxy-functionalized silica, 50 wt.% tert-butanol by substrate weight gives the best yield. Presence of water significantly increases fatty acid methyl ester yield. 85% residual activity after 16 reaction cycles) [Babaki 2015]; synthesis (synthesis of biodiesel by Rhizomucor miehei lipase immobilized on macroporous anion exchange resins using an ethanolysis process of sunflower oil. Quantitative conversions of triglycerides to fatty acid ethyl esters is obtained under mild reaction conditions that correspond to the transformation of triglycerides in a mixture of two moles of fatty acid ethyl esters and a mole of monoglyceride, thus avoiding the glycerol production. Reaction can be carried out under standard conditions with oil/ethanol volume ratio 12/3.5 ml at 40°C and 40 mg of immobilized enzyme) [Calero 2014]
Names used in Rhizomucor miehei: lipase [Sharma 2001, Oh 2001, Maruyama 2003, Poulsen 2005, Bezbradica 2007, Zoumpanioti 2008, Acosta 2011, Bispo 2014, Attya 2012]; triglyceride lipase [Poulsen 2005]; triacylglycerol hydrolase [Bezbradica 2007]; lipozyme RM-IM (commercial preparation, immobilized enzyme) [Utsugi 2009]; lipozyme IM [Bispo 2014]

Protein in Staphylococcus xylosus: studied in [Mosbah 2006, Bouaziz 2011]; Q2TPV1 [Mosbah 2007]; Q9F0Q9 [Kolling 2010]
Reaction and mechanism in Staphylococcus xylosus: triacylglycerol + H2O = diacylglycerol + a carboxylate (residue Gly311 is essential for catalytic activity) [Mosbah 2007]
Substrates and products in Staphylococcus xylosus: residue Asp290 is important for the chain length specificity and catalytic efficiency of the enzyme [Mosbah 2006]; olive oil + H2O -> ? [Mosbah 2006]; tributyrin + H2O -> dibutyrin + butyrate [Mosbah 2006, Mosbah 2007, Bouaziz 2011]; trioctanoate + H2O -> dioctanoate + octanoate [Mosbah 2006]; trioctanoin + H2O -> dioctanoin + octanoate [Mosbah 2007]; the enyzyme also uses olive oil as substrate [Bouaziz 2011]; 4-nitrophenyl butyrate + H2O -> 4-nitrophenol + butyrate [Kolling 2010]
Metals and ions in Staphylococcus xylosus: Ca2+ (activates, the enzyme is not dependent on Ca2+) [Mosbah 2006]
Activators (+) in Staphylococcus xylosus: sodium deoxycholate [Mosbah 2006]
Inhibitors (-) in Staphylococcus xylosus: EDTA [Mosbah 2006]; EGTA [Mosbah 2006]
KM in Staphylococcus xylosus: kinetics, recombinant His-tagged wild-type and mutant enzymes [Mosbah 2006]; 20.4 mM for tributyrin (pH 8.5, 37°C, recombinant His-tagged wild-type enzyme) [Mosbah 2006]; 31.25 mM for tributyrin (pH 8.5, 37°C, native wild-type enzyme) [Mosbah 2006]; 34.5 mM for tributyrin (pH 8.5, 37°C, recombinant His-tagged mutant D290A) [Mosbah 2006]; 4.7 mM for tributyrin (pH 8.0, 37°C, recombinant mutant G311D) [Mosbah 2007]; 5 mM for olive oil (pH 8.0, 37°C, recombinant mutant G311D) [Mosbah 2007]; 13.9 mM for tributyrin (pH 8.0, 37°C, recombinant mutant G311K) [Mosbah 2007]; 18.9 mM for tributyrin (pH 8.0, 37°C, recombinant mutant G311L) [Mosbah 2007]; 20.4 mM for tributyrin (pH 8.0, 37°C, recombinant wild-type enzyme) [Mosbah 2007]; 27.8 mM for olive oil (pH 8.0, 37°C, recombinant mutant G311K) [Mosbah 2007]; 35.7 mM for olive oil (pH 8.0, 37°C, recombinant wild-type enzyme) [Mosbah 2007]; 100 mM for olive oil (pH 8.0, 37°C, recombinant mutant G311L) [Mosbah 2007]; 0.43 mM for 4-nitrophenyl butyrate (wild type enzyme, at 42°C and pH 9.0) [Kolling 2010]; 0.64 mM for 4-nitrophenyl butyrate (mutant enzyme V309K, at 42°C and pH 9.0) [Kolling 2010]; 0.76 mM for 4-nitrophenyl butyrate (mutant enzyme V309D, at 42°C and pH 9.0) [Kolling 2010]
kcat in Staphylococcus xylosus: 1200 s-1 for tributyrin (pH 8.5, 37°C, recombinant His-tagged mutant D290A) [Mosbah 2006]; 1500 s-1 for tributyrin (pH 8.5, 37°C, recombinant His-tagged wild-type enzyme) [Mosbah 2006]; 1900 s-1 for tributyrin (pH 8.5, 37°C, native wild-type enzyme) [Mosbah 2006]; 10 s-1 for olive oil (pH 8.0, 37°C, recombinant mutant G311K) [Mosbah 2007]; 30 s-1 for tributyrin (pH 8.0, 37°C, recombinant mutant G311K) [Mosbah 2007]; 37.9 s-1 for olive oil (pH 8.0, 37°C, recombinant mutant G311D) [Mosbah 2007]; 50 s-1 for olive oil (pH 8.0, 37°C, recombinant mutant G311L) [Mosbah 2007]; 75.8 s-1 for tributyrin (pH 8.0, 37°C, recombinant mutant G311D) [Mosbah 2007]; 250 s-1 for tributyrin (pH 8.0, 37°C, recombinant mutant G311L) [Mosbah 2007]; 500 s-1 for olive oil (pH 8.0, 37°C, recombinant wild-type enzyme) [Mosbah 2007]; 1500 s-1 for tributyrin (pH 8.0, 37°C, recombinant wild-type enzyme) [Mosbah 2007]; 0.061 s-1 for 4-nitrophenyl butyrate (wild type enzyme, at 42°C and pH 9.0) [Kolling 2010]; 0.158 s-1 for 4-nitrophenyl butyrate (mutant enzyme V309K, at 42°C and pH 9.0) [Kolling 2010]; 0.7125 s-1 for 4-nitrophenyl butyrate (mutant enzyme V309D, at 42°C and pH 9.0) [Kolling 2010]
kcat/KM in Staphylococcus xylosus: 0.141 mM-1 s-1 for 4-nitrophenyl butyrate (wild type enzyme, at 42°C and pH 9.0) [Kolling 2010]; 0.164 mM-1 s-1 for 4-nitrophenyl butyrate (mutant enzyme V309D, at 42°C and pH 9.0) [Kolling 2010]; 0.247 mM-1 s-1 for 4-nitrophenyl butyrate (mutant enzyme V309K, at 42°C and pH 9.0) [Kolling 2010]
Specific activity in Staphylococcus xylosus: 850 µmol/min/mg (purified recombinant His-tagged wild-type enzyme, substrate olive oil) [Mosbah 2006]; 1000 µmol/min/mg (purified recombinant His-tagged mutant D290A, substrate tributyrin or olive oil) [Mosbah 2006]; 1500 µmol/min/mg (purified recombinant His-tagged wild-type enzyme, substrate tributyrin) [Mosbah 2006]; 1.5 µmol/min/mg (purified recombinant mutant G311K, substrate olive oil) [Mosbah 2007]; 25 µmol/min/mg (purified recombinant mutant G311D, substrate olive oil) [Mosbah 2007]; 30 µmol/min/mg (purified recombinant mutant G311K, substrate tributyrin) [Mosbah 2007]; 100 µmol/min/mg (purified recombinant mutant G311D, substrate tributyrin) [Mosbah 2007]; 220 µmol/min/mg (purified recombinant mutant G311L, substrate olive oil) [Mosbah 2007]; 280 µmol/min/mg (purified recombinant mutant G311L, substrate tributyrin) [Mosbah 2007]; 850 µmol/min/mg (purified recombinant wild-type enzyme, substrate olive oil) [Mosbah 2007]; 1500 µmol/min/mg (purified recombinant wild-type enzyme, substrate tributyrin) [Mosbah 2007]; 1500 µmol/min/mg (recombiannt enzyme, at pH 8.5 and 55°C, using olive oil as substrate) [Bouaziz 2011]; 2850 µmol/min/mg (purified enzyme, at pH 8.5 and 55°C, using olive oil as substrate) [Bouaziz 2011]; 4100 µmol/min/mg (recombinant enzyme, at pH 8.5 and 55°C, using tributyrin as substrate) [Bouaziz 2011]; 6300 µmol/min/mg (purified enzyme, at pH 8.5 and 55°C, using tributyrin as substrate) [Bouaziz 2011]; 60 µmol/min/mg (using 4-nitrophenyl butyrate as substrate, wild type enzyme, at 42°C and pH 9.0) [Kolling 2010]; 135.5 µmol/min/mg (using 4-nitrophenyl butyrate as substrate, mutant enzyme V309D, at 42°C and pH 9.0) [Kolling 2010]; 160.4 µmol/min/mg (using 4-nitrophenyl butyrate as substrate, mutant enzyme V309K, at 42°C and pH 9.0) [Kolling 2010]
Localisation in Staphylococcus xylosus: extracellular [Mosbah 2006]
Variants in Staphylococcus xylosus: D290A (site-directed mutagenesis, the mutant shows reduced activity with tributyrin substrate compared to the wild-type enzyme, the mutation does not influence calcium requirement) [Mosbah 2006]; G311D (site-directed mutagenesis, the mutant shows reduced activity and a distinct pH profile compared to the wild-type enzyme) [Mosbah 2007]; G311K (site-directed mutagenesis, the mutant shows reduced activity and a distinct pH profile compared to the wild-type enzyme) [Mosbah 2007]; G311L (site-directed mutagenesis, the mutant shows reduced activity but increased pH and thermal stability compared to the wild-type enzyme, the mutant also shows phospholipase activity with phosphatidylcholine in contrast to the wild-type enzyme) [Mosbah 2007]; G311W (site-directed mutagenesis, inactive mutant) [Mosbah 2007]; V309D (the mutant presents significant increase of lipase activity with unchanged pH and temperature optima in comparison to wild type) [Kolling 2010]; V309K (the mutant presents significant increase of lipase activity with unchanged thermal stability, pH and temperature optima in comparison to wild type) [Kolling 2010]
Subunits in Staphylococcus xylosus: x * 45000, recombinant His-tagged enzyme, SDS-PAGE [Mosbah 2006]; x * 45000, recombinant enzyme, SDS-PAGE [Mosbah 2007]
Molecular weight in Staphylococcus xylosus: 45000 Da (x * 45000, recombinant His-tagged enzyme, SDS-PAGE) [Mosbah 2006]; 45000 Da (x * 45000, recombinant enzyme, SDS-PAGE) [Mosbah 2007]
pH optimum in Staphylococcus xylosus: 8.5 (assay at) [Mosbah 2006]; 6.5 (mutant G311D) [Mosbah 2007]; 8 (wild-type enzyme) [Mosbah 2007]; 9.5 (mutant G311K) [Mosbah 2007]; 9 [Kolling 2010]
pH range in Staphylococcus xylosus: 5-11 [Mosbah 2007]; 5-7 (the wild type shows 37% activity at pH 7.0 and 55% activity at pH 5.0) [Kolling 2010]
Temperature optimum in Staphylococcus xylosus: 37 °C (assay at) [Mosbah 2006, Mosbah 2007]; 42 °C [Kolling 2010]
Temperature range in Staphylococcus xylosus: 25-65 °C [Mosbah 2007]; 28-35 °C (the wild type shows 52% activity at 28°C and 63% activity at 35°C) [Kolling 2010]
pH stability in Staphylococcus xylosus: 4-11 (highly stable) [Bouaziz 2011]
Thermal stability in Staphylococcus xylosus: 50 °C (purified recombinant mutant G311L shows increased half-life of 280 min, while the mutant G311D and G311K show 30% and 35% remaining activity, respectively, after 30 min at 50°C) [Mosbah 2007]; 55 °C (the enzyme remains stable after an incubation of 60 min at 55°C) [Bouaziz 2011]; 80 °C (after 30 min of incubation at 80°C the wild type enzyme retains its initial activity) [Kolling 2010]
Cloning in Staphylococcus xylosus: overexpression of His-tagged wild-type and mutant enzymes in Escherichia coli strain BL21 (DE3) [Mosbah 2006]; expression of wild-type and mutant enzymes in Escherichia coli strain BL21(DE3) [Mosbah 2007]; expressed in Escherichia coli [Bouaziz 2011]; expressed in Escherichia coli BL21(DE3) cells [Kolling 2010]
Purification in Staphylococcus xylosus: recombinant His-tagged wild-type and mutant enzymes 18fold and 8.8fold, respectively, from Escherichia coli strain BL21 (DE3) by nickel affinity chromatography to homogeneity [Mosbah 2006]; recombinant wild-type and mutant enzymes from Escherichia coli strain BL21(DE3) by nickel affinity chromatography [Mosbah 2007]; affinity column chromatography [Bouaziz 2011]; Ni-NTA column chromatography [Kolling 2010]
Names used in Staphylococcus xylosus: lipase [Mosbah 2006, Mosbah 2007, Bouaziz 2011, Kolling 2010]; SXL [Mosbah 2006, Mosbah 2007]; SXL2 [Bouaziz 2011]

Protein in Rhizopus arrhizus: studied in [Sugihara 1986, Niu 2006, Karra-Chaabouni 2008, Sakai 2008, Utsugi 2009]; lipolytic strain [Sharma 2001]; commercial product [Maruyama 2003]; P61872 (i.e. Rhizopus delemar) [Sayari 2005]; Liprbs-1 (Q2QFX1) (fragment; noninduced lipase ROLw) [Salah 2006]
Reaction and mechanism in Rhizopus arrhizus: triacylglycerol + H2O = diacylglycerol + a carboxylate (the catalytic triad consists of Ser, His, and Asp residues, as for serine proteases) [Maruyama 2003]; triacylglycerol + H2O = diacylglycerol + a carboxylate (the catalytic triad is composed of residues Ser173, Asp232, and His285) [Sayari 2005]; triacylglycerol + H2O = diacylglycerol + a carboxylate (the catalytic center is formed by Ser145, Asp204, His257) [Niu 2006]
Substrates and products in Rhizopus arrhizus: 1,2-didecanoyl-rac-glycerol + H2O -> ? [Sugihara 1986]; tributyrin + H2O -> dibutyrin + butyrate [Sharma 2001, Maruyama 2003, Sayari 2005, Salah 2006]; enzyme does not possess protease activity and does not hydrolyze peptide bonds, no activity with N-benzoyl-L-tyrosine 4-nitroanilide [Maruyama 2003]; dicaprin + H2O -> caprin + caprate (the three dicaprin isomers spread at the air-water interface, ROL29 prefers the distal ester groups of diglyceride isomer 1,3-sn-dicaprin, ROL32 is more stereoselective than ROL29 for the sn-3 position of the 2,3-sn-enantiomer of dicaprin) [Sayari 2005]; substrate specificity, regioselectivity, and stereoselectivity of ROL29 and ROL32, the N-terminal peptide of the enzymes plays a role, overview, interaction of ROL29 and ROL32 with egg-yolk phosphocholine layer and penetration velocity [Sayari 2005]; triolein + H2O -> diolein + oleate [Sayari 2005]; tripropionin + H2O -> dipropionin + propionate [Sayari 2005]; ROLw is unable to hydrolyse triacylglycerols in the presence of high concentration of bile salts, it is a serine enzyme [Salah 2006]; olive oil + H2O -> ? [Salah 2006, Niu 2006, Karra-Chaabouni 2008]; oleic acid + n-butanol -> ? [Karra-Chaabouni 2008]; (S)-glycidol + vinyl n-butyrate -> (2R)-oxiran-2-yl-methyl butanoate + ethenol (transesterification) [Sakai 2008]; high linoleic sunflower oil + H2O -> ? [Utsugi 2009]; high oleic sunflower oil + H2O -> ? [Utsugi 2009]
Activators (+) in Rhizopus arrhizus: Phospholipid (enhances the hydrophobic character of the lipid binding domain of the enzyme responsible for its penetration into organized lipid structure) [Sugihara 1986]; enzyme is not affected by benzamidine and PMSF [Sharma 2001]; ROL29 lipase shows the interfacial activation phenomenon when using tripropionin or vinyl propionate as substrates, while noninduced lipase ROLw does not [Salah 2006]
Inhibitors (-) in Rhizopus arrhizus: Cu2+ (strong inhibition) [Sharma 2001]; Fe2+ (strong inhibition) [Sharma 2001]; Fe3+ (strong inhibition) [Sharma 2001]; Hg2+ (strong inhibition) [Sharma 2001]; enzyme is not affected by benzamidine and PMSF [Sharma 2001]; tetrahydrolipstatin (inhibition of ROLw) [Salah 2006]
KM in Rhizopus arrhizus: kinetics study of ROL29 and ROL32 [Sayari 2005]
Specific activity in Rhizopus arrhizus: 900 µmol/min/mg (recombinant noninduced lipase ROLw, substrate tributyrin) [Salah 2006]; 3500 µmol/min/mg (recombinant noninduced lipase ROLw, substrate olive oil) [Salah 2006]; 2050 µmol/min/mg (purified recombinant mutant enzyme) [Niu 2006]; 2500 µmol/min/mg (purified recombinant wild-type enzyme) [Niu 2006]
Localisation in Rhizopus arrhizus: extracellular (especially in a lypolytic strain) [Sharma 2001]; intracellular [Sharma 2001]; extracellular (secretion of noninduced lipase ROLw) [Salah 2006]
Source tissue in Rhizopus arrhizus: culture conditions, the extracellular enzyme is dependent on a special nitrogen source in the medium, e.g. peptone, while the intracellular enzyme form is not [Sharma 2001]; the maximal production of lipase is obtained at pH 6.0 and 30°C [Salah 2006]
Post-translational modification in Rhizopus arrhizus: proteolytic modification (cleavage of the N-terminal peptide of ROL29 reduces the activity by 50%, ROL29 occurs after proteolytic cleavage of ROL32) [Sayari 2005]
Variants in Rhizopus arrhizus: enzyme can be immobilized on Amberlite IRC50 with good long-term stability and high adsorption capacity [Sharma 2001]; A9T (random mutagenesis, the mutation of residue A9 results in only marginally affected thermostability and optimum reaction temperature compared to the wild-type enzyme) [Niu 2006]; A9T/E190V/M225I (random mutagenesis, the mutation of residues A9 and M225 result in only marginally affected thermostability and optimum reaction temperature compared to the wild-type enzyme, while the mutation of E190 is critical for thermostability and optimum reaction temperature) [Niu 2006]; E190V (random mutagenesis, the mutation of E190 is critical for thermostability and optimum reaction temperature) [Niu 2006]; M225I (random mutagenesis, the mutation of residues M225 result in only marginally affected thermostability and optimum reaction temperature compared to the wild-type enzyme) [Niu 2006]
Subunits in Rhizopus arrhizus: monomer (1 * 32000, extracellular enzyme, SDS-PAGE) [Sharma 2001]; structure-function relationship and three-dimensional modelling [Sayari 2005]; x * 29000, ROLw, SDS-PAGE [Salah 2006]
Molecular weight in Rhizopus arrhizus: 32000 Da (extracellular enzyme, gel filtration) [Sharma 2001]; 29000 Da (x * 29000, ROLw, SDS-PAGE) [Salah 2006]
pH optimum in Rhizopus arrhizus: 7.5 (extracellular enzyme) [Sharma 2001]; 7 (assay at) [Maruyama 2003, Niu 2006]; 8.2 (assay at) [Sayari 2005]; 8 (noninduced lipase ROLw) [Salah 2006]; 8.3 (around pH 8.3) [Karra-Chaabouni 2008]; 6.5 [Utsugi 2009]
pH range in Rhizopus arrhizus: 7.5-9.5 [Karra-Chaabouni 2008]
Temperature optimum in Rhizopus arrhizus: 35 °C (extracellular enzyme) [Sharma 2001]; 25 °C (assay at) [Maruyama 2003]; 37 °C (assay at) [Sayari 2005]; 37 °C (noninduced lipase ROLw) [Salah 2006]; 35 °C [Niu 2006]; 40 °C [Utsugi 2009]
Temperature range in Rhizopus arrhizus: 30-60 °C (mutant enzyme) [Niu 2006]; 30-50 °C (wild-type enzyme) [Niu 2006]
pI in Rhizopus arrhizus: 7.6 (extracellular enzyme) [Sharma 2001]
pH stability in Rhizopus arrhizus: 5-8 (noninduced lipase ROLw, stable) [Salah 2006]; 6-8.3 (activity of the free lipase drops rapidly above pH 8.3, immobilized lipase is stable within the pH range 3-8, the free lipase is stable only at pH 6) [Karra-Chaabouni 2008]
Thermal stability in Rhizopus arrhizus: 45 °C (extracellular enzyme, 30 min, 65% remaining activity) [Sharma 2001]; 50 °C (the half-life of the purified recombinant wild-type enzyme is 7 min, for the mutant A9T/E190V/M225I 83 min, for mutant A9T 7 min, for mutant M225I 9 min, and for mutant E190V 76 min) [Niu 2006]; 25-50 °C (the activity of the free lipase is maintained roughly constant until temperature 37°C, above which a continuous decrease in the activity occurs, the activity is preserved till 45°C for the enzyme immobilized on Cell-450 oxidized cellulose fibers) [Karra-Chaabouni 2008]
Stability in Rhizopus arrhizus: immobilized lipase carried on Cell-450 oxidized cellulose fibers shows an activity yield of 15% [Karra-Chaabouni 2008]; lipase entrapped in electrospun poly(vinyl alcohol) fibers shows a 5.2fold faster transesterification rate than non-treated lipase [Sakai 2008]
Cloning in Rhizopus arrhizus: strain DSM 853, cloning and epitope mapping [Sharma 2001]; ROLw, DNA and amino acid sequence determination and analysis, expression in Escherichia coli strain DH5alpha [Salah 2006]; library screening, DNA and amino acid sequence determination and anaylsis, expression of wild-type and mutant enzymes in Pichia pastoris strain GS115 as secreted proteins, subcloning in Escherichia coli [Niu 2006]
Purification in Rhizopus arrhizus: extracellular enzyme, 1200fold [Sharma 2001]; ROL29 to homogeneity [Sayari 2005]; native extracellular ROLw from fungal culture supernatant by gel filtration and cation exchange chromatography [Salah 2006]; secreted recombinant wild-type and mutant enzymes from Pichia pastoris strain GS115 by ultrafiltration, and dialysis, followed by anion exchange and hydrophobic interaction chromatography [Niu 2006]; partially purified by ammonium sulfate precipitation [Karra-Chaabouni 2008]
Application in Rhizopus arrhizus: synthesis (synthesis of enantiopure compounds by chemo-, regio-, and stereoselective transformations, catalysation of hydrolysis of water-immiscible triglycerides at water-liquid interface, transesterifications) [Sharma 2001]
Names used in Rhizopus arrhizus: lipase [Sharma 2001, Maruyama 2003, Sayari 2005, Salah 2006, Niu 2006, Karra-Chaabouni 2008]; glycerol ester hydrolase [Sayari 2005]; RDL [Sayari 2005]; ROL29 [Sayari 2005, Salah 2006]; ROL32 [Sayari 2005]; noninduced lipase [Salah 2006]; ROLw [Salah 2006]; RAL [Niu 2006]; triacylglycerol ester hydrolase [Karra-Chaabouni 2008]; lipase F-AP (commercial preparation) [Sakai 2008]; lipase F-AP15 [Utsugi 2009]

References:
[Derewenda 1992] Derewenda, U.; Brzozowski, A.M.; Lawson, D.M.; Derewenda, Z.S. Catalysis at the interface: the anatomy of a conformational change in a triglyceride lipase (1992), Biochemistry, 31, 1532-1541.
[Sugihara 1986] Sugihara, A.; Gargouri, Y.; Pieroni, G.; Riviere, C.; Saeda, L.; Verger, R. Activities and interfacial properties of Rhizopus delemar and porcine pancreatic lipases after treatment with phospholipids (1986), Biochemistry, 25, 3430-3434.
[Sharma 2001] Sharma, R.; Chisti, Y.; Banerjee, U.C. Production, purification, characterization, and applications of lipases (2001), Biotechnol. Adv., 19, 627-662.
[Oh 2001] Oh, S.W.; Gaskin, D.J.H.; Kwon, D.Y.; Vulfson, E.N. Properties of recombinant Rhizomucor miehei lipase with amino acid substitutions of Phe94 in the substrate binding domain (2001), Biotechnol. Lett., 23, 563-568.
[Maruyama 2003] Maruyama, T.; Nakajima, M.; Kondo, H.; Kawasaki, K.; Seki, M.; Goto, M. Can lipases hydrolyze a peptide bond? (2003), Enzyme Microb. Technol., 32, 655-657.
[Turner 1995] Turner, N.J.; Winterman, J.R.; McCague, R.; Parratt, J.S.; Taylor, S.J.C. Synthesis of homochiral L-(S)-tert-leucine via a lipase catalysed dynamic resolution process (1995), Tetrahedron Lett., 36 (7), 1113-1116.
[Poulsen 2005] Poulsen, K.R.; Snabe, T.; Petersen, E.I.; Fojan, P.; Neves-Petersen, M.T.; Wimmer, R.; Petersen, S.B. Quantization of pH: evidence for acidic activity of triglyceride lipases (2005), Biochemistry, 44, 11574-11580.
[Sayari 2005] Sayari, A.; Frikha, F.; Miled, N.; Mtibaa, H.; Ali, Y.B.; Verger, R.; Gargouri, Y. N-terminal peptide of Rhizopus oryzae lipase is important for its catalytic properties (2005), FEBS Lett., 579, 976-982.
[Salah 2006] Salah, R.B.; Mosbah, H.; Fendri, A.; Gargouri, A.; Gargouri, Y.; Mejdoub, H. Biochemical and molecular characterization of a lipase produced by Rhizopus oryzae (2006), FEMS Microbiol. Lett., 260, 241-248.
[Niu 2006] Niu, W.; Li, Z.; Zhang, D.; Yu, M.; Tan, T. Improved thermostability and the optimum temperature of Rhizopus arrhizus lipase by directed evolution (2006), J. Mol. Catal. B, 43, 33-39.
[Bezbradica 2007] Bezbradica, D.; Mijin, D.; Siler-Marinkovic, S.; Knezevic, Z. The effect of substrate polarity on the lipase-catalyzed synthesis of aroma esters in solvent-free systems (2007), J. Mol. Catal. B, 45, 97-101.
[Mosbah 2006] Mosbah, H.; Sayari, A.; Bezzine, S.; Gargouri, Y. Expression, purification, and characterization of His-tagged Staphylococcus xylosus lipase wild-type and its mutant Asp 290 Ala (2006), Protein Expr. Purif., 47, 516-523.
[Mosbah 2007] Mosbah, H.; Sayari, A.; Horchani, H.; Gargouri, Y. Involvement of Gly 311 residue on substrate discrimination, pH and temperature dependency of recombinant Staphylococcus xylosus lipase: a study with emulsified substrate (2007), Protein Expr. Purif., 55, 31-39.
[Zoumpanioti 2008] Zoumpanioti, M.; Parmaklis, P.; de Maria, P.D.; Stamatis, H.; Sinisterra, J.V.; Xenakis, A. Esterification reactions catalyzed by lipases immobilized in organogels: effect of temperature and substrate diffusion (2008), Biotechnol. Lett., 30, 1627-1631.
[Karra-Chaabouni 2008] Karra-Chaabouni, M.; Bouaziz, I.; Boufi, S.; Botelho do Rego, A.M.; Gargouri, Y. Physical immobilization of Rhizopus oryzae lipase onto cellulose substrate: activity and stability studies (2008), Colloids Surf. B Biointerfaces, 66, 168-177.
[Sakai 2008] Sakai, S.; Antoku, K.; Yamaguchi, T.; Kawakami, K. Transesterification by lipase entrapped in electrospun poly(vinyl alcohol) fibers and its application to a flow-through reactor (2008), J. Biosci. Bioeng., 105, 687-689.
[Utsugi 2009] Utsugi, A.; Kanda, A.; Hara, S. Lipase specificity in the transacylation of triacylglycerin (2009), J. Oleo Sci., 58, 123-132.
[Bouaziz 2011] Bouaziz, A.; Horchani, H.; Ben Salem, N.; Gargouri, Y.; Sayari, A. Expression, purification of a novel alkaline Staphylococcus xylosus lipase acting at high temperature (2011), Biochem. Eng. J., 54, 93-102.
[Acosta 2011] Acosta, A.; Filice, M.; Fernandez-Lorente, G.; Palomo, J.M.; Guisan, J.M. Kinetically controlled synthesis of monoglyceryl esters from chiral and prochiral acids methyl esters catalyzed by immobilized Rhizomucor miehei lipase (2011), Biores. Technol., 102, 507-512.
[Kolling 2010] Kolling, D.J.; Bertoldo, J.B.; Brod, F.C.; Vernal, J.; Terenzi, H.; Arisi, A.C. Biochemical and structural characterization of two site-directed mutants of Staphylococcus xylosus lipase (2010), Mol. Biotechnol., 46, 168-175.
[Vasel 1993] Vasel, B.; Hecht, H.J.; Schmid, R.D.; Schomburg, D. 3D-structures of the lipase from Rhizomucor miehei at different temperatures and computer modelling of a complex of the lipase with trilaurylglycerol (1993), J. Biotechnol., 28, 99-115.
[Bispo 2014] Bispo, P.; Batista, I.; Bernardino, R.J.; Bandarra, N.M. Preparation of triacylglycerols rich in omega-3 fatty acids from sardine oil using a Rhizomucor miehei lipase: focus in the EPA/DHA ratio (2014), Appl. Biochem. Biotechnol., 172, 1866-1881.
[Attya 2012] Attya, M.; Russo, A.; Perri, E.; Sindona, G. Endogenous lipase catalyzed transesterification of olive oil fats. The formation of isomeric and oligomeric triacyleglycerols (2012), J. Mass Spectrom., 47, 1247-1253.
[Li 2018] Li, G.; Fang, X.; Su, F.; Chen, Y.; Xu, L.; Yan, Y. Enhancing the thermostability of Rhizomucor miehei lipase with a limited screening library by rational-design point mutations and disulfide bonds (2018), Appl. Environ. Microbiol., 84, e02129-17 .
[Crooks 1995] Crooks, G.E.; Rees, G.D.; Robinson, B.H.; Svensson, M.; Stephenson, G.R. Comparison of hydrolysis and esterification behavior of Humicola lanuginosa and Rhizomucor miehei lipases in AOT-stabilized water-in-oil microemulsions II. Effect of temperature on reaction kinetics and general considerations of stability and productivit (1995), Biotechnol. Bioeng., 48, 190-196 .
[Manan 2018] Manan, F.M.A.; Attan, N.; Zakaria, Z.; Keyon, A.S.A.; Wahab, R.A. Enzymatic esterification of eugenol and benzoic acid by a novel chitosan-chitin nanowhiskers supported Rhizomucor miehei lipase Process optimization and kinetic assessments (2018), Enzyme Microb. Technol., 108, 42-52 .
[Babaki 2015] Babaki, M.; Yousefi, M.; Habibi, Z.; Mohammadi, M.; Brask, J. Effect of water, organic solvent and adsorbent contents on production of biodiesel fuel from canola oil catalyzed by various lipases immobilized on epoxy-functionalized silica as low cost biocatalyst (2015), J. Mol. Catal. B, 120, 93-99 .
[Calero 2014] Calero, J.; Verdugo, C.; Luna, D.; Sancho, E.D.; Luna, C.; Posadillo, A.; Bautista, F.M.; Romero, A.A. Selective ethanolysis of sunflower oil with Lipozyme RM IM, an immobilized Rhizomucor miehei lipase, to obtain a biodiesel-like biofuel, which avoids glycerol production through the monoglyceride formation (2014), New Biotechnol., 31, 596-601 .